# Constitutive coactivator of PPAR-gamma
Organism: Homo sapiens
Source: UniProt family, family

Members (3):
FAM120A, FAM120B, FAM120C